MNXR142637: R group artificial flux

Reaction: 8 FADH2 (MNXM1105762) [side 1] + 8 (9Z,12Z)-octadecadienoyl-CoA (MNXM735506) [side 2] + 8 NADPH (MNXM738702) [side 1] = 8 FAD (MNXM1364149) [side 1] + 9 R group 2 Coenzyme A homo sapiens (MNXM2278) [side 2] + 8 NADP(+) (MNXM5) [side 1]
Not balanced or not checked. Transport between compartments.
Compounds:
- FADH2 (MNXM1105762; chebi:58307), C27H33N9O15P2, charge -2, SMILES CC1=CC2=C(C=C1C)N(C[C@H](O)[C@H](O)[C@H](O)COP(=O)([O-])OP(=O)([O-])OC[C@H]1O[C@@H](N3C=NC4=C3N=CN=C4N)[C@H](O)[C@@H]1O)C1=C(N2)C(=O)NC(=O)N1
- (9Z,12Z)-octadecadienoyl-CoA (MNXM735506; chebi:57383), C39H62N7O17P3S, charge -4, SMILES CCCCC/C=C\C/C=C\CCCCCCCC(=O)SCCNC(=O)CCNC(=O)[C@H](O)C(C)(C)COP(=O)([O-])OP(=O)([O-])OC[C@H]1O[C@@H](N2C=NC3=C2N=CN=C3N)[C@H](O)[C@@H]1OP(=O)([O-])[O-]
- NADPH (MNXM738702; chebi:57783), C21H26N7O17P3, charge -4, SMILES NC(=O)C1=CN([C@@H]2O[C@H](COP(=O)([O-])OP(=O)([O-])OC[C@H]3O[C@@H](N4C=NC5=C4N=CN=C5N)[C@H](OP(=O)([O-])[O-])[C@@H]3O)[C@@H](O)[C@H]2O)C=CC1
- FAD (MNXM1364149; chebi:57692), C27H33N9O15P2, charge 0, SMILES CC1=CC2=C(C=C1C)N(C[C@H](O)[C@H](O)[C@H](O)COP(=O)(O)OP(=O)(O)OC[C@H]1O[C@@H](N3C=NC4=C3N=CN=C4N)[C@H](O)[C@@H]1O)C1=NC(=O)NC(=O)C1=N2
- R group 2 Coenzyme A homo sapiens (MNXM2278; biggM:R2coa_hs), C22H31N7O17P3S*, charge -4, SMILES [*]C(=O)SCCNC(=O)CCNC(=O)[C@H](O)C(C)(C)COP(=O)([O-])OP(=O)([O-])OC[C@H]1O[C@@H](N2C=NC3=C2N=CN=C3N)[C@H](O)[C@@H]1OP(=O)([O-])[O-]
- NADP(+) (MNXM5; chebi:58349), C21H25N7O17P3, charge -3, SMILES NC(=O)C1=CC=C[N+]([C@@H]2O[C@H](COP(=O)([O-])OP(=O)([O-])OC[C@H]3O[C@@H](N4C=NC5=C4N=CN=C5N)[C@H](OP(=O)([O-])[O-])[C@@H]3O)[C@@H](O)[C@H]2O)=C1

The same reaction in each source database:
- BiGG ARTFR210 (R group artificial flux): Flavin adenine dinucleotide oxidized [mitochondrion] + Nicotinamide adenine dinucleotide phosphate [mitochondrion] + 1.125 R group 2 Coenzyme A homo sapiens [cytosol] = Flavin adenine dinucleotide reduced [mitochondrion] + H+ [mitochondrion] + Nicotinamide adenine dinucleotide phosphate - reduced [mitochondrion] + Linoleic coenzyme A [cytosol]
